Ligand: zipalertinib
Type: synthetic organic

Targets:
1. epidermal growth factor receptor [EGFR] (inhibitor, inhibition; pIC50 8.1; human; PMID 29748209)
2. epidermal growth factor receptor [EGFR] (inhibitor, inhibition; pIC50 8.7; human; PMID 29748209)